Organism: Caldivirga maquilingensis (strain ATCC 700844 / DSM 13496 / JCM 10307 / IC-167)

Member: Putative [LysW]-L-2-aminoadipate/[LysW]-L-glutamate phosphate reductase, gene lysY (Cmaq_1301), UniProt A8M8Q9, EC 1.2.1.103, 1.2.1.106
  [amino-group carrier protein]-C-terminal-N-(1-carboxy-5-oxopentan-1-yl)-L-glutamine + phosphate + NADP(+) = [amino-group carrier protein]-C-terminal-N-(1-carboxy-5-phosphooxy-5-oxopentan-1-yl)-L-glutamine + NADPH + H(+) [RHEA:41948]
  [amino-group carrier protein]-C-terminal-gamma-(L-glutamyl-5-semialdehyde)-L-glutamate + phosphate + NADP(+) = [amino-group carrier protein]-C-terminal-gamma-(5-phospho-L-glutamyl)-L-glutamate + NADPH + H(+) [RHEA:52668]
  Location: Cytoplasm
  Evidence for the pathway: by sequence model
Member: Putative [LysW]-aminoadipate/[LysW]-glutamate kinase, gene lysZ (Cmaq_1300), UniProt A8M8Q8, EC 2.7.2.17, 2.7.2.19
  [amino-group carrier protein]-C-terminal-N-(1,4-dicarboxybutan-1-yl)-L-glutamine + ATP = [amino-group carrier protein]-C-terminal-N-(1-carboxy-5-phosphooxy-5-oxopentan-1-yl)-L-glutamine + ADP [RHEA:41944]
  [amino-group carrier protein]-C-terminal-gamma-(L-glutamyl)-L-glutamate + ATP = [amino-group carrier protein]-C-terminal-gamma-(5-phospho-L-glutamyl)-L-glutamate + ADP [RHEA:52632]
  Location: Cytoplasm
  Evidence for the pathway: by sequence model

Pathway: L-arginine biosynthesis (amino-acid biosynthesis) in Caldivirga maquilingensis (strain ATCC 700844 / DSM 13496 / JCM 10307 / IC-167).
